Bordbar2011_TissueSpecific-Adipocyte_MetabolicNetwork (BioModels MODEL1111070000): NAD Metabolism
Organism: Homo sapiens
1 reaction and 2 genes.

- H+ [cytoplasm] + Nicotinamide adenine dinucleotide - reduced [mitochondrion] + Nicotinamide adenine dinucleotide phosphate [mitochondrion] => H+ [mitochondrion] + Nicotinamide adenine dinucleotide [mitochondrion] + Nicotinamide adenine dinucleotide phosphate - reduced [mitochondrion]. NAD(P) transhydrogenase, encoded by NM_182977.1 or NM_012343.2.

Genes: NM_182977.1, NM_012343.2